iAM_Pv461: Cofactor and Prosthetic Group Biosynthesis
Organism: Plasmodium vivax Sal-1
55 reactions and 41 genes.
The model file names no subsystems; reactions are grouped by the subsystem or pathway that their identifiers have in BiGG, VMH, KEGG or MetaCyc, so a group may be only a fragment of its pathway.

1. Glutathione oxidoreductase, EC 1.8.1.7
   Oxidized glutathione + H+ + NADPH <-> 2 Reduced glutathione + NADP+  (cytosol)
   Genes: (PVX_085490 or PVX_099600) or (PVX_085490 or PVX_099600)

2. GTP cyclohydrolase I, EC 3.5.4.16
   GTP + H2O -> 2-Amino-4-hydroxy-6-(erythro-1,2,3-trihydroxypropyl)dihydropteridine triphosphate + Formate + H+  (cytosol)
   Genes: PVX_123830

3. Guanosine-5'-triphosphate,3'-diphosphate diphosphatase, EC 3.6.1.40, 3.6.1.11
   Guanosine 3'-diphosphate 5'-triphosphate + H2O -> H+ + Phosphate + Guanosine 3',5'-bis(diphosphate)  (cytosol)
   Genes: PVX_086330

4. NAD kinase, EC 2.7.1.23
   ATP + NAD+ -> ADP + H+ + NADP+  (cytosol)
   Genes: PVX_099100

5. Pyridoxal 5-phosphate synthase, EC 4.3.3.6
   Glyceraldehyde 3-phosphate + L-Glutamine + D-Ribulose 5-phosphate <-> L-Glutamate + 3 H2O + H+ + Phosphate + Pyridoxal 5'-phosphate  (cytosol)
   Genes: PVX_091440 and PVX_114180

6. Gamma-glutamylcysteine synthetase, EC 6.3.2.2
   ATP + L-Cysteine + L-Glutamate -> ADP + Gamma-L-Glutamyl-L-cysteine + H+ + Phosphate  (cytosol)
   Genes: PVX_099360

7. Glutathione synthetase, EC 6.3.2.3
   ATP + Gamma-L-Glutamyl-L-cysteine + Glycine -> ADP + Reduced glutathione + H+ + Phosphate  (cytosol)
   Genes: PVX_080630

8. Dihydrofolate synthase, EC 6.3.2.12, 6.3.2.17
   ATP + Dihydropteroate + L-Glutamate -> ADP + 7,8-Dihydrofolate + H+ + Phosphate  (cytosol)
   Genes: PVX_116635

9. Dihydrofolate reductase, EC 1.5.1.3
   7,8-Dihydrofolate + H+ + NADPH <-> NADP+ + 5,6,7,8-Tetrahydrofolate  (cytosol)
   Genes: PVX_089950

10. Pyridoxal 5-phosphate phosphatase, EC 3.1.3.74
   H2O + Pyridoxal 5'-phosphate -> Phosphate + Pyridoxal  (cytosol)
   Genes: PVX_122960 or PVX_089635

11. Pyridoxal kinase, EC 2.7.1.35
   ATP + Pyridoxal -> ADP + H+ + Pyridoxal 5'-phosphate  (cytosol)
   Genes: PVX_113935

12. Pantothenate kinase, EC 2.7.1.33
   ATP + (R)-Pantothenate -> D-4'-Phosphopantothenate + ADP + H+  (cytosol)
   Genes: PVX_085450 or PVX_084675

13. Phosphopantothenate-cysteine ligase, EC 6.3.2.5
   D-4'-Phosphopantothenate + CTP + L-Cysteine -> N-((R)-4-Phosphopantothenoyl)-L-cysteine + CMP + H+ + Diphosphate  (cytosol)
   Genes: PVX_000630

14. Phosphopantothenoylcysteine decarboxylase, EC 4.1.1.36
   N-((R)-4-Phosphopantothenoyl)-L-cysteine + H+ -> CO2 + Pantetheine 4'-phosphate  (cytosol)
   Genes: PVX_089600

15. Pantetheine-phosphate adenylyltransferase, EC 2.7.7.3
   ATP + H+ + Pantetheine 4'-phosphate -> Dephospho-CoA + Diphosphate  (cytosol)
   Genes: PVX_087780

16. Porphobilinogen synthase, EC 4.2.1.24
   2 5-Amino-4-oxopentanoate -> 2 H2O + H+ + Porphobilinogen  (cytosol)

17. Hydroxymethylbilane synthase, EC 2.5.1.61, 4.3.1.8
   H2O + 4 Porphobilinogen -> Hydroxymethylbilane + 4 Ammonium  (cytosol)

18. Uroporphyrinogen-III synthase, EC 4.2.1.75
   Hydroxymethylbilane -> H2O + Uroporphyrinogen III  (cytosol)

19. Uroporphyrinogen decarboxylase (uroporphyrinogen III), EC 4.1.1.37
   4 H+ + Uroporphyrinogen III -> 4 CO2 + Coproporphyrinogen III  (cytosol)

20. Coproporphyrinogen oxidase (O2 required), EC 1.3.3.3
   Coproporphyrinogen III + 2 H+ + O2 -> 2 CO2 + 2 H2O + Protoporphyrinogen IX  (cytosol)
   Genes: PVX_092725

21. Protoporphyrinogen oxidase (aerobic), EC 1.3.3.4
   1.5 O2 + Protoporphyrinogen IX -> 3 H2O + Protoporphyrin  (cytosol)
   Genes: PVX_111315

22. Ferrochelatase, EC 4.99.1.1
   Fe2+ + Protoporphyrin -> 2 H+ + Protoheme  (cytosol)

23. Thiazole phosphate synthesis
   ATP + L-Cysteine + 1-deoxy-D-xylulose 5-phosphate + L-Tyrosine -> 4-Hydroxy-benzyl alcohol + 4-Methyl-5-(2-phosphoethyl)-thiazole + L-Alanine + AMP + CO2 + H2O + H+ + Diphosphate  (cytosol)
   Genes: (PVX_000600 or PVX_081665) and (PVX_115230 or PVX_082590)

24. Thiamine-phosphate diphosphorylase, EC 2.5.1.3
   2-Methyl-4-amino-5-hydroxymethylpyrimidine diphosphate + 4-Methyl-5-(2-phosphoethyl)-thiazole + H+ -> Diphosphate + Thiamin monophosphate  (cytosol)
   Genes: PVX_100930 or PVX_113835

25. Thiamine-phosphate kinase, EC 2.7.4.16
   ATP + Thiamin monophosphate <-> ADP + Thiamine diphosphate  (cytosol)
   Genes: PVX_101455

26. Thiamin pyrophosphatase, EC 3.6.1.-, 3.6.1.15
   H2O + Thiamine diphosphate -> H+ + Phosphate + Thiamin monophosphate  (cytosol)
   Genes: PVX_122960

27. Acidphosphatase, EC 3.1.3.2
   2 H2O + Thiamine diphosphate -> H+ + 2 Phosphate + Thiamin  (cytosol)
   Genes: PVX_099320

28. Chorismate pyruvate lyase, EC 4.1.3.40
   Chorismate -> 4-Hydroxybenzoate + Pyruvate  (cytosol)

29. Hydroxyethylthiazole kinase, EC 2.7.1.50
   4-Methyl-5-(2-hydroxyethyl)-thiazole + ATP -> 4-Methyl-5-(2-phosphoethyl)-thiazole + ADP + H+  (cytosol)
   Genes: (PVX_100930 or PVX_113835) or PVX_114480 or PVX_092800

30. Hydroxymethylpyrimidine kinase (ATP), EC 2.7.1.49
   4-Amino-5-hydroxymethyl-2-methylpyrimidine + ATP -> 4-Amino-2-methyl-5-phosphomethylpyrimidine + ADP + H+  (cytosol)
   Genes: PVX_080220

31. Phosphomethylpyrimidine kinase, EC 2.7.4.7
   4-Amino-2-methyl-5-phosphomethylpyrimidine + ATP -> 2-Methyl-4-amino-5-hydroxymethylpyrimidine diphosphate + ADP  (cytosol)
   Genes: PVX_080220

32. 6-hydroxymethyl-dihydropterin pyrophosphokinase, EC 2.7.6.3
   6-hydroxymethyl dihydropterin + ATP -> 6-hydroxymethyl-dihydropterin pyrophosphate + AMP + H+  (cytosol)
   Genes: PVX_123230

33. Dihydropteroate synthase, EC 2.5.1.15
   4-Aminobenzoate + 6-hydroxymethyl-dihydropterin pyrophosphate -> Dihydropteroate + Diphosphate  (cytosol)
   Genes: PVX_123230

34. Isochorismate synthase, EC 5.4.4.2
   Chorismate <-> Isochorismate  (cytosol)

35. 2-succinyl-5-enolpyruvyl-6-hydroxy-3-cyclohexene-1-carboxylate synthase, EC 2.2.1.9
   2-Oxoglutarate + H+ + Isochorismate -> 2-succinyl-5-enolpyruvyl-6-hydroxy-3-cyclohexene-1-carboxylate + CO2  (cytosol)

36. 2-succinyl-6-hydroxy-2,4-cyclohexadiene 1-carboxylate synthase, EC 4.2.99.20
   2-succinyl-5-enolpyruvyl-6-hydroxy-3-cyclohexene-1-carboxylate -> 2-Succinyl-6-hydroxy-2,4-cyclohexadiene-1-carboxylate + Pyruvate  (cytosol)

37. O-succinylbenzoate-CoA synthase, EC 4.2.1.113
   2-Succinyl-6-hydroxy-2,4-cyclohexadiene-1-carboxylate -> H2O + O-Succinylbenzoate  (cytosol)

38. O-succinylbenzoate-CoA ligase, EC 6.2.1.26
   ATP + CoA + O-Succinylbenzoate -> AMP + Diphosphate + O-Succinylbenzoyl-CoA  (cytosol)

39. 1,4-dihydroxy-2-napthoyl-CoA synthase
   H+ + O-Succinylbenzoyl-CoA -> 1,4-dihydroxy-2-napthoyl-CoA + H2O  (cytosol)

40. 1,4-dihydroxy-2-napthoyl-CoA thioesterase
   1,4-dihydroxy-2-napthoyl-CoA + H2O -> CoA + 1,4-Dihydroxy-2-naphthoate + H+  (cytosol)

41. Isopentenyl-diphosphate D-isomerase, EC 5.3.3.2
   Isopentenyl diphosphate <-> Dimethylallyl diphosphate  (cytosol)

42. Dimethylallyltranstransferase, EC 2.5.1.1
   Dimethylallyl diphosphate + Isopentenyl diphosphate -> Geranyl diphosphate + Diphosphate  (cytosol)
   Genes: PVX_092040

43. Geranyltranstransferase, EC 2.5.1.10
   Geranyl diphosphate + Isopentenyl diphosphate -> Farnesyl diphosphate + Diphosphate  (cytosol)
   Genes: PVX_092040

44. Nicotinamidase, EC 3.5.1.19
   H2O + Nicotinamide <-> Nicotinate + Ammonium  (cytosol)
   Genes: PVX_095210

45. Nicotinic acid mononucleotide pyrophosphorylase, EC 6.3.4.21
   ATP + H2O + Nicotinate + 5-Phospho-alpha-D-ribose 1-diphosphate -> ADP + Nicotinate D-ribonucleotide + Phosphate + Diphosphate  (cytosol)
   Genes: PVX_114555

46. Riboflavin kinase, EC 2.7.1.26
   ATP + Riboflavin -> ADP + FMN + H+  (cytosol)
   Genes: PVX_114925

47. FMN adenylyltransferase, EC 2.7.7.2
   ATP + FMN + H+ -> FAD + Diphosphate  (cytosol)
   Genes: PVX_094970

48. 4-amino-4-deoxychorismate synthase, EC 2.6.1.85
   Chorismate + L-Glutamine -> 4-amino-4-deoxychorismate + L-Glutamate  (cytosol)
   Genes: PVX_099530

49. 4-aminobenzoate synthase, EC 4.1.3.38
   4-amino-4-deoxychorismate -> 4-Aminobenzoate + H+ + Pyruvate  (cytosol)
   Genes: PVX_117545

50. Hypothetical enyme, EC 3.1.3.74
   H2O + Pyridoxamine 5'-phosphate -> Phosphate + Pyridoxamine  (cytosol)
   Genes: PVX_122960

51. Pyridoxamine kinase, EC 2.7.1.35
   ATP + Pyridoxamine -> ADP + H+ + Pyridoxamine 5'-phosphate  (cytosol)
   Genes: PVX_113935

52. Pyridoxamine 5'-phosphate oxidase, EC 1.4.3.5
   H2O + O2 + Pyridoxamine 5'-phosphate -> Hydrogen peroxide + Ammonium + Pyridoxal 5'-phosphate  (cytosol)
   Genes: PVX_117475

53. Pyridoxine 5'-phosphate oxidase, EC 1.4.3.5
   O2 + Pyridoxine 5'-phosphate -> Hydrogen peroxide + Pyridoxal 5'-phosphate  (cytosol)
   Genes: PVX_117475

54. Pyridoxine 5-phosphate phosphatase, EC 3.1.3.74
   H2O + Pyridoxine 5'-phosphate -> Phosphate + Pyridoxine  (cytosol)
   Genes: PVX_122960

55. Pyridoxine kinase, EC 2.7.1.35
   ATP + Pyridoxine -> ADP + H+ + Pyridoxine 5'-phosphate  (cytosol)
   Genes: PVX_113935